octadecanoate ester + H2O = an aliphatic alcohol + octadecanoate + H(+)
Rhea reaction RHEA:47396

Left side:
- octadecanoate ester: CHEBI:75925; formula C18H35O2R, charge 0; SMILES *OC(=O)CCCCCCCCCCCCCCCCC
- H2O [water]: CHEBI:15377; formula H2O, charge 0; SMILES O
Right side:
- an aliphatic alcohol [aliphatic alcohol]: CHEBI:2571; formula HOR, charge 0; SMILES *O
- octadecanoate: CHEBI:25629; formula C18H35O2, charge -1; SMILES CCCCCCCCCCCCCCCCCC(=O)[O-]
- H(+) [hydron]: CHEBI:15378; formula H, charge 1; SMILES [H+]
Reaction SMILES (left to right): *OC(=O)CCCCCCCCCCCCCCCCC.[H]O[H]>>*O.CCCCCCCCCCCCCCCCCC(=O)[O-].[H+]
Status: approved, chemically balanced.

Enzymes curated in Swiss-Prot (4 proteins, 1 organisms):
- Mycobacterium tuberculosis (strain ATCC 25618 / H37Rv): lipY, Triacylglycerol lipase (I6Y2J4; experimental; PMID:23684389, PMID:26398213); lipV, Lipase LipV (L0TC47; experimental; PMID:24234750); cut6, Carboxylesterase/lipase Culp6 (O53581; physiological direction left-to-right; experimental; PMID:19225166); lipL, Esterase/beta-lactamase LipL (P71778; experimental; PMID:26398213, PMID:26672466)

Literature: PMID:26212120, PMID:24234750, PMID:26398213, PMID:11029590
